Relations of Homo sapiens TARS1 in HumanCyc, through Pathway Commons
The pairs below are inferred automatically from reactions and complexes. Any citations are for those, not for the pair itself.

TARS1 catalyses a step that follows the step catalysed by SLC1A4.
TARS1 catalyses a step that precedes the step catalysed by AK1; AK2 [PMID 5484814, 6182143, 7118399]; AK3; AK4; AK5 [PMID 10215863]; AK7; AK8; AMPD1 [PMID 1429593, 7118399, 9857047]; AMPD2 [PMID 1429593, 7118399, 7646062, 9857047, 15646034]; AMPD3 [PMID 1429593, 7118399, 9857047]; NT5C1A [PMID 8967393, 11133996]; NT5C1B [PMID 7118399, 11690631, 12750059]; NT5C2; NT5C3A; NT5E.